Hachimijiogan extract (JP18)
KEGG drug D07031
Also called: Hachimijiogan; Hachimigan

## Properties
- Component: Rehmannia root, Cornus fruit, Dioscorea rhizome, Alisma rhizome, Poria sclerotium, Moutan bark, Cinnamon bark, Processed aconite root

## Efficacy
- Analgesic, Antidiabetic, Antiedemic, Antihypertensive, Anti-inflammatory, Antipruritic, Diuretic

## Classification
- Therapeutic category of drugs in Japan > 5  Crude drugs and Chinese medicine formulations > 52  Traditional Chinese medicines > 520  Traditional Chinese medicines > 5200  Traditional Chinese medicines
- Classification of Japanese OTC drugs > Agents for  urogenital organs and anus > 31 Other drugs for  urogenital organs and anus
- Classification of Japanese OTC drugs > Kampo preparations > 78 Kampo formulas (210 formulas)
- Risk category of Japanese OTC drugs > Second-class OTC drugs > TCM formulas > Hachimijiogan
- Traditional Chinese Medicine in Japan > Formulas > Formulas for warming the interior > Formulas for warming the interior
- Traditional Chinese Medicine in Japan > Formulas > Formulas for Qi > Formulas for replenishing Qi
- Drugs listed in the Japanese Pharmacopoeia > Crude drugs

## Comment
- Therapeutic category: 5200
- Product: D07031<JP>

## Cross-references
- PubChem: 51091373
